Protein: MDH2 (malate dehydrogenase 2)
Species: Homo sapiens
Database: PhosphoSitePlus regulatory sites
Protein type: Carbohydrate Metabolism - citrate (TCA) cycle; Carbohydrate Metabolism - glyoxylate and dicarboxylate; Carbohydrate Metabolism - pyruvate; EC 1.1.1.37; Mitochondrial; Oxidoreductase
UniProt: P40926

Modified sites with a known effect (1):
- K314 acetylation: KVSSFEEkMISDAIP | domain Ldh_1_C | function: enzymatic activity, induced | PMID 20167786
